Organism: Encephalitozoon cuniculi (strain GB-M1) (Microsporidian parasite)

Sub-pathway: phosphatidylethanolamine from CDP-diacylglycerol
Step 1 of 2: CDP-diacylglycerol--serine O-phosphatidyltransferase, gene PSS (ECU11_0620), UniProt Q95ZE2, EC 2.7.8.8
  a CDP-1,2-diacyl-sn-glycerol + L-serine = a 1,2-diacyl-sn-glycero-3-phospho-L-serine + CMP + H(+) [RHEA:16913]
  Location: Membrane; Peripheral membrane protein

Sub-pathway: phosphatidylethanolamine from ethanolamine
Step 2 of 3: Probable ethanolamine-phosphate cytidylyltransferase, gene MUQ1 (ECU11_0870), UniProt Q8SQW6, EC 2.7.7.14
  phosphoethanolamine + CTP + H(+) = CDP-ethanolamine + diphosphate [RHEA:24592]

Pathway: phosphatidylethanolamine biosynthesis (phospholipid metabolism) in Encephalitozoon cuniculi (strain GB-M1) (Microsporidian parasite).
